Pathway figure: Visual representation generated by MetScape (CREGN) application of the Urea cycle and metabolism of arginine, proline, glutamate, aspartate and asparagine, a common pathway among the three species
Paper: Anti-Inflammatory Potential of Cow, Donkey and Goat Milk Extracellular Vesicles as Revealed by Metabolomic Profile. Samanta Mecocci, et al. Nutrients. 2020 Oct;12(10):2908. PMC7598260, F7
Text mining of the figure suggests these Homo sapiens genes: DHPS, SRM, SMS, GSR, ARG1, NOS3, GPX7, GPX4, ARG2, NOS1, GPX3, ASL, GPX6, ASNS, GGT1, CSTA, PEPB, NAGS, NARS2, ACY3, ASPA
Text mining of the figure suggests these Mus musculus genes: Dhps, Srm, Sms, Gsr, Os, Arg1, Nos3, Gpx7, Gpx4, Arg2, Nos1, Gpx3, Asl, Gpx6, Gct3, Asns, Ggt1, Pepb, Nags, Nars2, Acy3, Aspa

Caption: Visual representation generated by MetScape (CREGN) application of the Urea cycle and metabolism of arginine, proline, glutamate, aspartate and asparagine, a common pathway among the three species. Red hexagons symbolize these input MEV metabolites, arrows indicate their connections with other intermediate compounds (pink hexagons) and enzymes (green squares), which might regulate the identified metabolites. Purple circles represent genes encoding those enzymes and beige rhombuses the reactions catalyzed by those enzymes. (A) Bovine, (B) Donkey, (C) Goat.
